Sco-GEM: hopanoid biosynthesis (bacteria)
Organism: Streptomyces coelicolor A3(2)
4 reactions and 3 genes.
The model file names no subsystems; reactions are grouped by the subsystem or pathway that their identifiers have in BiGG, VMH, KEGG or MetaCyc, so a group may be only a fragment of its pathway.

reaction | equation | compartment | EC | gene rule | PMID
adenosyl hopane synthase | S-Adenosyl-L-methionine + Hydrogen-donor + Diploptene -> Hydrogen-acceptor + adenosylhopane + H+ + L-Methionine | cytoplasm | - | G_SCO6766 | -
formyl hopane synthase | ribosylhopane <-> formylhopane | cytoplasm | - | - | -
aminobacteriohopanetriol synthase | formylhopane + L-Glutamate -> aminobacteriohopanetriol + 2-Oxoglutarate | cytoplasm | - | SCO6769 | -
hydroxysqualene synthase | H2O + Presqualene diphosphate -> hydroxysqualene + Diphosphate | cytoplasm | 4.2.3.156 | G_SCO6759 | -